Reaction: H2O + O2 + 3-Formylsalicylic acid <-> H2O2 + 2-Hydroxyisophthalic acid (SABIO-RK)